Biosynthesis of sublancin 168 in Bacillus subtilis subsp. subtilis str. 168

Organism: Bacillus subtilis subsp. subtilis str. 168 (NCBI taxon 224308)
Biosynthetic class: ribosomal, RiPP (RiPP type Lanthipeptide)
Locus: AF014938.1
Annotation: completeness unknown, quality questionable.

Compounds
- sublancin 168: bioactivity: antibacterial

Genes, in cluster order
- uvrX (AAC63530.1): uvr repair protein
- sunA (AAC63531.1): sublancin 168 precursor peptide. predicted role: biosynthetic; domains sublancin
- sunT (AAC63532.1): sublancin transporter protein. predicted role: transport; domains Peptidase_C39

References: PMID 9722542